arachidonate biosynthesis V (8-detaturase, mammals)
Source: HumanCyc, through Pathway Commons. Organism: Homo sapiens.
Pathway Commons derived these pairs by rule from the database's reactions. Any PMIDs belong to those reactions, and may not test the pair.

Binary relations derived from the pathway's reactions:
- FADS1 catalyses a step that precedes the step catalysed by ELOVL7 [PMID 10601301, 21959040].
- FADS2 catalyses a step that precedes the step catalysed by FADS1 [PMID 10601301, 19202133].
- linoleoyl-CoA(4-) is consumed under control of ELOVL7 [PMID 21959040].
- malonyl-CoA(5-) is consumed under control of ELOVL7 [PMID 19505953, 19826053, 20937905, 21959040].
- (8Z,11Z,14Z)-icosatrienoyl-CoA(4-) is consumed under control of FADS1 [PMID 10601301].
- (11Z,14Z)-icosadienoyl-CoA(4-) is consumed under control of FADS2 [PMID 19202133].
- linoleoyl-CoA(4-) is used to produce (11Z,14Z)-3-oxoicosa-11,14-dienoyl-CoA(4-), coenzyme A(4-).
- malonyl-CoA(5-) is used to produce coenzyme A(4-) [PMID 1735445, 1834642, 1988962, 2355017, 2669958, 5411545 and 31 more]; (11Z,14Z)-3-oxoicosa-11,14-dienoyl-CoA(4-).
- (11Z,14Z)-3-oxoicosa-11,14-dienoyl-CoA(4-) is used to produce (3R,11Z,14Z)-3-hydroxyicosadienoyl-CoA(4-).
- (8Z,11Z,14Z)-icosatrienoyl-CoA(4-) is used to produce arachidonoyl-CoA(4-).
- (3R,11Z,14Z)-3-hydroxyicosadienoyl-CoA(4-) is used to produce (2E,11Z,14Z)-icosatrienoyl-CoA(4-).
- (2E,11Z,14Z)-icosatrienoyl-CoA(4-) is used to produce (11Z,14Z)-icosadienoyl-CoA(4-).
- (11Z,14Z)-icosadienoyl-CoA(4-) is used to produce (8Z,11Z,14Z)-icosatrienoyl-CoA(4-).
- ELOVL7 controls production of coenzyme A(4-) [PMID 19505953, 19826053, 20937905, 21959040]; (11Z,14Z)-3-oxoicosa-11,14-dienoyl-CoA(4-) [PMID 21959040].
- FADS1 controls production of arachidonoyl-CoA(4-) [PMID 10601301, 10769175].
- FADS2 controls production of (8Z,11Z,14Z)-icosatrienoyl-CoA(4-) [PMID 19202133].
- linoleoyl-CoA(4-) reacts with malonyl-CoA(5-).

Genes (3): ELOVL7, FADS1, FADS2
Small molecules (9): (11Z,14Z)-3-oxoicosa-11,14-dienoyl-CoA(4-); (11Z,14Z)-icosadienoyl-CoA(4-); (2E,11Z,14Z)-icosatrienoyl-CoA(4-); (3R,11Z,14Z)-3-hydroxyicosadienoyl-CoA(4-); (8Z,11Z,14Z)-icosatrienoyl-CoA(4-); arachidonoyl-CoA(4-); coenzyme A(4-); linoleoyl-CoA(4-); malonyl-CoA(5-)